Pathway figure: Cell type matters: competence for alkaloid metabolism differs in two seed-derived cell strains of Catharanthus roseus
Paper: Cell type matters: competence for alkaloid metabolism differs in two seed-derived cell strains of Catharanthus roseus. Manish L. Raorane, et al. Protoplasma. 2023;260(2):349-369. PMC9931846, F1

Caption: Schematic representation of terpene indole alkaloid (TIA) biosynthetic pathway of Catharanthus roseus. The early TIA pathway extends across the seco-iridoid pathway (terpene moiety) and the shikimate pathway (indole moiety). The late TIA pathway refers to all downstream synthesis steps from the condensation of secologanin and tryptamine to form central TIA precursor strictosidine. This is followed by the catharanthine and vindoline biosynthesis pathway. Finally, coupling of vindoline and catharanthine leads to production of vinblastine and vincristine through the vinblastine-vincristine pathway. Solid arrows indicate direct enzymatic reaction and broken arrows represent multiple or uncharacterized reactions. G10H, geraniol 10-hydroxylase; SLS, secologanin synthase; AS, anthranilate synthase; TDC, tryptophan decarboxylase; STR, strictosidine synthase; SGD, strictosidine-β-glucosidase; T16H, tabersonine16 hydroxylase (both the isoforms T16H1 and T16H2); 16-OMT, 16-hydroxytabersonine 16-O-methyltransferase; T3O, tabersonine-3-oxygenase; T3R, tabersonine 3-reductase; NMT, N-methyltransferase; D4H, deacetoxyvindoline-4-hydroxylase; DAT, deacetylvindoline-4-O-acetyltransferase; PRX1, peroxidase 1/anhydrovinblastine synthase
